WDTC1: innate immunity interactions
Curated in InnateDB. Organism: Homo sapiens.

CUL4A physically associates with WDTC1 (physical association). anti tag coimmunoprecipitation, epithelial cell, embryonic kidney cell line, PMID 21145461